Organism: Escherichia coli K-12 MG1655
Source: RegulonDB 14.5
Regulator type: transcription factor
Targets: 9 genes (2 activated, 7 repressed, 0 both)
Sequences: binding site in capitals, flanks in lower case

Regulated transcription units and genes:
- rsd: rsd, regulator of sigma D
    repressor when bound to Cu+; strong evidence (binding of purified proteins; quantitative reverse transcription polymerase chain reaction evidence). PMID 36902154
- rmf: rmf, ribosome modulation factor
    repressor when bound to Cu+; strong evidence (binding of purified proteins; quantitative reverse transcription polymerase chain reaction evidence). PMID 36902154
- copA (promoter copAp, sigma70): copA, Cu+ exporting P-type ATPase|soluble Cu+ chaperone
    activator when bound to Cu+, site aatttcttgaCCTTCCCCTTGCTGGAAGGtttaaccttt at -25.0 from the transcription start; confirmed evidence (a person inferred or reviewed a computer inference of sequence function based on similarity to a consensus sequence.; binding of purified proteins; chip-chip evidence used in manual assertion; chip-pcr evidence used in manual assertion; site mutation; gene expression analysis). PMID 10915804, 11167016, 15773991, 31586033, 32989300, 11136469, 37453610
- cueO (promoter cueOp): cueO, multicopper oxidase CueO
    activator when bound to Cu+, site tgcggcttgaCCTTCCCGTAAGGGGAAGGactatgctca at -25.0 from the transcription start; confirmed evidence (a person inferred or reviewed a computer inference of sequence function based on similarity to a consensus sequence.; binding of purified proteins; chip-chip evidence used in manual assertion; chip-pcr evidence used in manual assertion; gene expression analysis). PMID 10915804, 15773991, 31586033, 37453610
- moaABCDE (promoter moaAp1): moaA, GTP 3',8'-cyclase; moaB, protein MoaB; moaC, cyclic pyranopterin monophosphate synthase; moaD, molybdopterin synthase sulfur carrier subunit; moaE, molybdopterin synthase catalytic subunit
    repressor when bound to Cu+, site aaatgacttcGCCTCCCGTATCTGGAAAGgtgtacatgg at 202.0 from the transcription start; weak evidence (a person inferred or reviewed a computer inference of sequence function based on similarity to a consensus sequence.; gene expression analysis). PMID 15773991

Regulon: CueR regulon
The "Cu efflux regulator," CueR, regulates genes related to the primary copper homeostasis system , which responds to the presence of copper, silver, or gold ions . The Cue system is predominantly active under aerobic conditions . Oxidative stress and Fe excess, provoked by Zn(II) stress, cause a dysregulation of CueR . The crystal structures of CueR dimers bound to Cu+, Ag+, or Au+ have been solved . Each monomer consists of three domains, an N-terminal DNA-binding domain carrying two helix-turn-helix motifs, a central dimerization domain, and a C-terminal metal-binding domain. The DNA-binding and dimerization domains are characteristic of the MerR family of proteins. The dimerization domain contains a 10-turn α-helix that forms an antiparallel coiled-coil with the helix of the other monomer.
Encoded by: cueR
Also called: YbbI; CueR; CopR
Active forms: DNA-binding transcriptional dual regulator CueR-Cu+, CueR-Cu+
Inactive forms: CueR-Cu
Effectors that activate it: Cu+, CueR-Cu+, Cu+
Effectors that inactivate it: Cu+
